Tricarboxylic acid cycle in Campylobacter jejuni (strain RM1221)

Class: Carbohydrate metabolism

Sub-pathway: succinate from succinyl-CoA (ligase route)
Step 1 of 1: Succinate--CoA ligase [ADP-forming] subunit beta, gene sucC (CJE0637), UniProt Q5HVN3, EC 6.2.1.5
  succinyl-CoA + ADP + phosphate => succinate + ATP + CoA [RHEA:17661]
  succinyl-CoA + GDP + phosphate => GTP + succinate + CoA [RHEA:22120]
  Cofactors: Mg(2+)
  Evidence for the pathway: by sequence model
